1-amino-2,4-dibromoanthraquinone
Rattus norvegicus, Comparative Toxicogenomics Database, MeSH C047777

Effects on cell and tissue processes:
- 1-amino-2,4-dibromoanthraquinone results in increased pigmentation, in Kidney Cortex, Kidney Tubules, Proximal (PMID 28321044)
